Automatic matches of the figure's words to Homo sapiens gene names (unchecked): SLC11A2, STK39, WNK4, KCNJ10, RUNX2, BRD2

Caption: Schematic model illustrating the role of Kir4.1/Kir5.1 in mediating the effect of dietary K+ intake on NaCl cotransporter (NCC) activity and how ion transport is altered in the response to dietary K+ intake to mediate sodium and potassium homeostasis. High K+ intake (green arrow or symbol) decreases Kir4.1/Kir5.1 channel activity, which subsequently inhibits the WNK-SPAK pathway and NCC activity in the early distal convoluted tubule (DCT1) cells. The sodium reabsorption and potassium excretion rates increase along the downstream segments. AT2R, angiotensin II type 2 receptor; BK2R, bradykinin type 2 receptor; MR, mineralocorticoid receptor. The dotted line indicates diminished effects.
Paper: Kir4.1/Kir5.1 in the DCT plays a role in the regulation of renal K+ excretion. Xiao-Tong Su, et al. Am J Physiol Renal Physiol. 2019 Mar 1;316(3):F582-F586. PMC6459306, Fig. 1
Pathway figure: Schematic model illustrating the role of Kir4.1/Kir5.1 in mediating the effect of dietary K+ intake on NaCl cotransporter (NCC) activity and how ion transport is altered in the response to dietary K+ intake to mediate sodium and potassium homeostasis
